Organism: Homo sapiens

Regulation collected from pathway and interaction resources:
Signalling regulators without a cited paper, each activates [this gene product]: AKT3 [KEGG]
hsa-miR-33a-5p targets the mRNA of [this gene product] [miRTarBase; PMID 23547260, 27199118]
Binding partners, no direction known: MAP2K1 [KEGG, SPIKE; PMID 15169888]

Intercellular roles and location: intracellular

Target: CROT
Identifier: Q9UKG9
Protein name: Peroxisomal carnitine O-octanoyltransferase